Pathway: NAD(+) biosynthesis
Organism: Cronobacter sakazakii (strain ATCC BAA-894) (Enterobacter sakazakii)

Class: Cofactor biosynthesis

Sub-pathway: nicotinate D-ribonucleotide from nicotinate
Step 1 of 1: Nicotinate phosphoribosyltransferase, gene pncB (ESA_02409), UniProt A7MEW8, EC 6.3.4.21
  5-phospho-alpha-D-ribose 1-diphosphate + nicotinate + ATP + H2O = nicotinate beta-D-ribonucleotide + ADP + phosphate + diphosphate [RHEA:36163]
  Evidence for the pathway: by sequence model

Sub-pathway: deamido-NAD(+) from nicotinate D-ribonucleotide
Step 1 of 1: Probable nicotinate-nucleotide adenylyltransferase, gene nadD (ESA_02689), UniProt A7MQS3, EC 2.7.7.18
  nicotinate beta-D-ribonucleotide + ATP + H(+) = deamido-NAD(+) + diphosphate [RHEA:22860]
  Evidence for the pathway: by sequence model

Sub-pathway: NAD(+) from deamido-NAD(+) (ammonia route)
Step 1 of 1: NH(3)-dependent NAD(+) synthetase, gene nadE (ESA_02148), UniProt A7MNW9, EC 6.3.1.5
  deamido-NAD(+) + NH4(+) + ATP = AMP + diphosphate + NAD(+) + H(+) [RHEA:21188]
  Function: Catalyzes the ATP-dependent amidation of deamido-NAD to form NAD. Uses ammonia as a nitrogen source.
  Evidence for the pathway: by sequence model
